Curated chemical-gene interactions, Comparative Toxicogenomics Database
Organism: Homo sapiens

Effects on cell and tissue processes:
- [Zoledronic Acid affects regulation of cellular metabolic process] which results in decreased abundance of the compound, in Kidney Tubules, Proximal, Epithelial Cells, Cell Line (PMID 28871336)

Compound: Adenosine Diphosphate Glucose (MeSH D000245)
